CANX: innate immunity interactions
Curated in InnateDB. Organism: Homo sapiens.

ADRB2 interacts with CANX (physical association). affinity chromatography technology, epithelial cell, embryonic kidney cell line, PMID 23798571
CANX interacts with KCNH2 (physical association). anti tag coimmunoprecipitation, kidney cell line, PMID 17569659; affinity chromatography technology, PMID 22242185; affinity chromatography technology, PMID 17569659
IRF4 interacts with CANX (physical association; CANX dna). chromatin immunoprecipitation assays, B cell, myeloma cell line, PMID 18568025
RNF2 interacts with CANX (physical association). anti bait coimmunoprecipitation, epithelial cell, prostate gland, PMID 24457600; affinity chromatography technology, PMID 24457600